MNXR109741: R05655

Reaction: NADH (MNXM10) + H(+) (MNXM1) + phenanthrene (MNXM3689) + O2 (MNXM735438) = 1-phenanthrol (MNXM5421) + NAD(+) (MNXM8) + H2O (WATER)
Mass and charge balanced.
Compounds:
- NADH (MNXM10; chebi:57945), C21H27N7O14P2, charge -2, SMILES NC(=O)C1=CN([C@@H]2O[C@H](COP(=O)([O-])OP(=O)([O-])OC[C@H]3O[C@@H](N4C=NC5=C4N=CN=C5N)[C@H](O)[C@@H]3O)[C@@H](O)[C@H]2O)C=CC1
- H(+) (MNXM1; mnx:PROTON), H, charge 1, SMILES [H+]
- phenanthrene (MNXM3689; chebi:28851), C14H10, charge 0, SMILES C1=CC2=CC=C3C=CC=CC3=C2C=C1
- O2 (MNXM735438; chebi:15379), O2, charge 0, SMILES O=O
- 1-phenanthrol (MNXM5421; chebi:27528), C14H10O, charge 0, SMILES OC1=CC=CC2=C1C=CC1=C2C=CC=C1
- NAD(+) (MNXM8; chebi:57540), C21H26N7O14P2, charge -1, SMILES NC(=O)C1=CC=C[N+]([C@@H]2O[C@H](COP(=O)([O-])OP(=O)([O-])OC[C@H]3O[C@@H](N4C=NC5=C4N=CN=C5N)[C@H](O)[C@@H]3O)[C@@H](O)[C@H]2O)=C1
- H2O (WATER; mnx:WATER), H2O, charge 0, SMILES [H]O[H]
EC numbers: 1.14.13.-

The same reaction in each source database:
- KEGG R05655: Phenanthrene + Oxygen + NADH + H+ <=> 1-Phenanthrol + H2O + NAD+
- ModelSEED rxn03927 (R05655): NADH + O2 + H+ + Phenanthrene = H2O + NAD + 1-Phenanthrol
